Thermodynamics of the reactions of anthranilate synthase (EC 4.1.3.27), NIST TECRDB

chorismate(aq) + ammonia(aq) = anthranilate(aq) + pyruvate(aq) + H2O(l)
  00BYR/GOL Method: calorimetry, spectrophotometry, and chromatography.
  - T 298.15 K, pH 7.79, I 0.56 M, rating A
chorismate(aq) + ammonia(aq) = 2-amino-2-deoxyisochorismate(aq) + H2O(l)
  00BYR/GOL Method: calorimetry, spectrophotometry, and chromatography.
  - K' 8.44, T 298.15 K, pH 7.86, I 0.14 M, rating A
  - K' 9.5, T 288.15 K, pH 8.08, I 0.15 M, rating A
  - K' 7.51, T 302.75 K, pH 7.76, I 0.14 M, rating A
  - K' 9.02, T 293.15 K, pH 8, I 0.15 M, rating A